Reaction: 3-hydroxy-(7Z)-octenoyl-CoA + NAD(+) = 3-oxo-(7Z)-octenoyl-CoA + NADH
Not balanced or not checked.
Compounds:
- 3-hydroxy-(7Z)-octenoyl-CoA (MNXM1091811; biggM:3hoc7coa)
- NAD(+) (MNXM8; chebi:57540), C21H26N7O14P2, charge -1, SMILES NC(=O)C1=CC=C[N+]([C@@H]2O[C@H](COP(=O)([O-])OP(=O)([O-])OC[C@H]3O[C@@H](N4C=NC5=C4N=CN=C5N)[C@H](O)[C@@H]3O)[C@@H](O)[C@H]2O)=C1
- 3-oxo-(7Z)-octenoyl-CoA (MNXM1091895; biggM:3ooc7coa)
- NADH (MNXM10; chebi:57945), C21H27N7O14P2, charge -2, SMILES NC(=O)C1=CN([C@@H]2O[C@H](COP(=O)([O-])OP(=O)([O-])OC[C@H]3O[C@@H](N4C=NC5=C4N=CN=C5N)[C@H](O)[C@@H]3O)[C@@H](O)[C@H]2O)C=CC1

The same reaction in each source database:
- BiGG: H+ + Nicotinamide adenine dinucleotide - reduced + 3-oxo-(7Z)-octenoyl-CoA = Nicotinamide adenine dinucleotide + 3-hydroxy-(7Z)-octenoyl-CoA

Names: 3-hydroxacyl-CoA dehydrogenase (8:1 3-hydroxy-(7Z))

Source identifiers: BiGG HADH81_3H7Z_m
MetaNetX MNXR158064
